Possible Homo sapiens genes, matched automatically to the figure's text: CD4, IL1B, JAK1, JAK2, TYK2, JAK3, GATA3, STAT3, STAT6, STAT4

Caption: JAK/STAT signaling is critical for the differentiation of CD4+T-cells. Naive CD4+Th cells differentiate into various distinct functional subsets depending on the cytokines they encounter. Specifically, Th1 cell differentiation is induced by IL-12 through activation of JAK2/TYK2 and STAT4, Th2 cell differentiation is induced by IL-4 activation of JAK1/3 and STAT6, while Th17 cell differentiation requires IL-6 and IL-23, which signal through JAK1/2 and STAT3, as well as IL-1β. IL, interleukin; Th, T helper.
Paper: Involvement of the Janus Kinase/Signal Transducer and Activator of Transcription Signaling Pathway in Multiple Sclerosis and the Animal Model of Experimental Autoimmune Encephalomyelitis. Etty N. Benveniste, et al. J Interferon Cytokine Res. 2014 Aug 1;34(8):577-588. PMC4118716, F2
Pathway figure: Involvement of the Janus Kinase/Signal Transducer and Activator of Transcription Signaling Pathway in Multiple Sclerosis and the Animal Model of Experimental Autoimmune Encephalomyelitis
